C5a-C6a:C6a+*-*+O6a:C1b+O5a-C1b+O6a; C8x-C8y:*-O1a:C8x+C8y-C8x+C8y
KEGG reaction class RC00505 (atom-type changes at the reaction centre, the different atoms and the matched atoms)

[Substrate-product pairs]
- Phenylpyruvate / 2-Hydroxyphenylacetate

[Reactions]
- Phenylpyruvate + Oxygen <=> 2-Hydroxyphenylacetate + CO2 (R01372)

[Pathways]
- Phenylalanine metabolism (rn00360)
- Metabolic pathways (rn01100)

[Orthologs]
- 4-hydroxyphenylpyruvate dioxygenase [EC:1.13.11.27] (K00457)
